Organism: Homo sapiens

Ligands in cell-cell communication lists:
1. ZP3 (Zona pellucida sperm-binding protein 3): listed by NicheNet v1; predicted

Receptor: ZP2
Protein name: Zona pellucida sperm-binding protein 2